Model for the signaling pathway leading to SCAR activation during S2 cell lamella formation
Molecular requirements for actin-based lamella formation in Drosophila S2 cells. Stephen L. Rogers, et al. J Cell Biol. 2003 Sep 15;162(6):1079-1088. PMC2172842, Figure 5

Model for the signaling pathway leading to SCAR activation during S2 cell lamella formation. The con A–coated coverslip activates both Rac proteins and Nck by initially cross-linking an unidentified cell surface receptor(s). The Rac proteins and Nck signal through parallel pathways to cause dissociation of trans-inhibited SCAR bound by a complex of kette, Sra-1, and Abi. After dissociation, SCAR is able to promote actin nucleation by Arp2/3 at the cell membrane. SCAR may then be inactivated either by reassociation with its inhibitory complex or by degradation.

Possible Drosophila melanogaster genes, matched automatically to the figure's text: Abi, SCAR, Con, cona
